MNXR118249: linalyl beta-primeverosidase

Reaction: linalool + a 6-O-(beta-D-xylopyranosyl)-beta-D-glucopyranose = linalyl beta-primeveroside + H2O
Mass and charge balanced.
EC numbers: 3.2.1.149 (beta-primeverosidase)

The same reaction in each source database:
- MetaCyc RXN-13692 (linalyl beta-primeverosidase): linalyl beta-primeveroside + H2O => (RS)-linalool + primeverose
- ModelSEED rxn41900 (linalyl beta-primeverosidase): H2O + linaloyl beta-primerveroside = beta-Primeverose + Linalools
